Perindopril
organism not stated, Comparative Toxicogenomics Database, MeSH D020913

Perindopril results in increased susceptibility to protein alternative form:
- KNG1 (PMID 12706934)

Interactions in context:
- Perindopril promotes the reaction [KNG1 protein alternative form results in increased secretion of PLAT protein] (PMID 12706934)

Effects on cell and tissue processes:
- Perindopril inhibits the reaction [AGT protein alternative form results in increased regulation of blood pressure], in Arteries (PMID 11518847)
- Perindopril inhibits the reaction [AGT protein results in increased regulation of blood pressure], in Blood Vessels (PMID 2549899, 2605800)
- Perindopril promotes the reaction [KNG1 protein alternative form results in increased vasodilation], in Blood Vessels (PMID 12706934)
